# HutC regulon

Organism: Burkholderia mallei ATCC 23344
Source: RegPrecise 3
Regulator type: Transcription factor
Regulation mode: repressor
Size: 13 genes in 4 operons
Method: comparative genomics reconstruction; positions are relative to the first gene's start codon

Regulated operons:
Operon COG1457 (CodB)
  Site: ACAGTTGTCTATACAATTTT at -71 (score 5.1)
  COG1457 (CodB) (BMAA0417): Permease, cytosine/purines, uracil, thiamine, allantoin family protein
Operon hutH-hutC-hutU-hutD-hutI-hutF-BMA0651-hutG
  Site: CAAGTTGTCTATACAACATC at -4 (score 5.8)
  hutH (BMA0645): Histidine ammonia-lyase (EC 4.3.1.3)
  hutC (BMA0646): Histidine utilization repressor, GntR family
  hutU (BMA0647): Urocanate hydratase (EC 4.2.1.49)
  hutD (BMA0648): Conserved hypothetical protein related to histidine degradation
  hutI (BMA0649): Imidazolonepropionase (EC 3.5.2.7)
  hutF (BMA0650): Formiminoglutamic iminohydrolase (EC 3.5.3.13)
  BMA0651: hypothetical protein
  hutG (BMA0652): N-formylglutamate deformylase (EC 3.5.1.68)
Operon hisQ-hisM-hisP
  Site: AAAGTTGTACATACAACTTC at -140 (score 5.1)
  hisQ (BMAA1240): Histidine ABC transporter, permease protein HisQ (TC 3.A.1.3.1)
  hisM (BMAA1239): Histidine ABC transporter, permease protein HisM (TC 3.A.1.3.1)
  hisP (BMAA1238): Histidine ABC transporter, ATP-binding protein HisP (TC 3.A.1.3.1)
Operon hisT
  Site: CAAGTTGTCTATACAACTTC at -79 (score 5.9)
  hisT (BMA1774): Histidine transport protein (permease)

Biological process: Histidine utilization
Effector: cis-Urocanic acid
Regulator family: GntR/Others
Regulator locus tag: BMA0646
Regulog: HutC - Burkholderia
